# ACTC1 mutation
KEGG variant 70v1, Homo sapiens
Type: Loss of function
Gene: ACTC1  actin alpha cardiac muscle 1

## Variations
* mutations; OmimVar: 102540

## Networks
* Cytoskeleton in muscle cells (nt06539)

## Diseases
* Dilated cardiomyopathy (H00294)
* Atrial septal defect (H00546)

## References
* Keyt LK et al. Thin filament cardiomyopathies: A review of genetics, disease mechanisms, and emerging therapeutics. Front Cardiovasc Med 9:972301 (2022) doi:10.3389/fcvm.2022.972301
* Frank D et al. Cardiac alpha-Actin (ACTC1) Gene Mutation Causes Atrial-Septal Defects Associated With Late-Onset Dilated Cardiomyopathy. Circ Genom Precis Med 12:e002491 (2019) doi:10.1161/CIRCGEN.119.002491
